RHEA:44744: 3,5-dihydroxyphenylacetyl-CoA synthase

Enzyme classification: EC 2.3.1.246, 3,5-dihydroxyphenylacetyl-CoA synthase
Equation: 4 malonyl-CoA + 4 H(+) = (3,5-dihydroxyphenyl)acetyl-CoA + 4 CO2 + 3 CoA + H2O
Left side:
- 4 x malonyl-CoA [malonyl-CoA(5−)]: CHEBI:57384; formula C24H33N7O19P3S, charge -5; SMILES CC(C)(COP(=O)([O-])OP(=O)([O-])OC[C@H]1O[C@@H](n2cnc3c(N)ncnc32)[C@H](O)[C@@H]1OP(=O)([O-])[O-])[C@@H](O)C(=O)NCCC(=O)NCCSC(=O)CC(=O)[O-]
- 4 x H(+) [hydron]: CHEBI:15378; formula H, charge 1; SMILES [H+]
Right side:
- (3,5-dihydroxyphenyl)acetyl-CoA [3,5-dihydroxyphenylacetyl-CoA(4−)]: CHEBI:84554; formula C29H38N7O19P3S, charge -4; SMILES CC(C)(COP(=O)([O-])OP(=O)([O-])OC[C@H]1O[C@@H](n2cnc3c(N)ncnc32)[C@H](O)[C@@H]1OP(=O)([O-])[O-])[C@@H](O)C(=O)NCCC(=O)NCCSC(=O)Cc1cc(O)cc(O)c1
- H2O [water]: CHEBI:15377; formula H2O, charge 0; SMILES O
- 4 x CO2 [carbon dioxide]: CHEBI:16526; formula CO2, charge 0; SMILES O=C=O
- 3 x CoA [coenzyme A(4−)]: CHEBI:57287; formula C21H32N7O16P3S, charge -4; SMILES CC(C)(COP(=O)([O-])OP(=O)([O-])OC[C@H]1O[C@@H](n2cnc3c(N)ncnc32)[C@H](O)[C@@H]1OP(=O)([O-])[O-])[C@@H](O)C(=O)NCCC(=O)NCCS
Reaction SMILES (left to right): CC(C)(COP(=O)([O-])OP(=O)([O-])OC[C@H]1O[C@@H](N2C=NC3=C2N=CN=C3N)[C@H](O)[C@@H]1OP(=O)([O-])[O-])[C@@H](O)C(=O)NCCC(=O)NCCSC(=O)CC(=O)[O-].CC(C)(COP(=O)([O-])OP(=O)([O-])OC[C@H]1O[C@@H](N2C=NC3=C2N=CN=C3N)[C@H](O)[C@@H]1OP(=O)([O-])[O-])[C@@H](O)C(=O)NCCC(=O)NCCSC(=O)CC(=O)[O-].CC(C)(COP(=O)([O-])OP(=O)([O-])OC[C@H]1O[C@@H](N2C=NC3=C2N=CN=C3N)[C@H](O)[C@@H]1OP(=O)([O-])[O-])[C@@H](O)C(=O)NCCC(=O)NCCSC(=O)CC(=O)[O-].CC(C)(COP(=O)([O-])OP(=O)([O-])OC[C@H]1O[C@@H](N2C=NC3=C2N=CN=C3N)[C@H](O)[C@@H]1OP(=O)([O-])[O-])[C@@H](O)C(=O)NCCC(=O)NCCSC(=O)CC(=O)[O-].[H+].[H+].[H+].[H+]>>CC(C)(COP(=O)([O-])OP(=O)([O-])OC[C@H]1O[C@@H](N2C=NC3=C2N=CN=C3N)[C@H](O)[C@@H]1OP(=O)([O-])[O-])[C@@H](O)C(=O)NCCC(=O)NCCSC(=O)CC1=CC(O)=CC(O)=C1.O=C=O.O=C=O.O=C=O.O=C=O.CC(C)(COP(=O)([O-])OP(=O)([O-])OC[C@H]1O[C@@H](N2C=NC3=C2N=CN=C3N)[C@H](O)[C@@H]1OP(=O)([O-])[O-])[C@@H](O)C(=O)NCCC(=O)NCCS.CC(C)(COP(=O)([O-])OP(=O)([O-])OC[C@H]1O[C@@H](N2C=NC3=C2N=CN=C3N)[C@H](O)[C@@H]1OP(=O)([O-])[O-])[C@@H](O)C(=O)NCCC(=O)NCCS.CC(C)(COP(=O)([O-])OP(=O)([O-])OC[C@H]1O[C@@H](N2C=NC3=C2N=CN=C3N)[C@H](O)[C@@H]1OP(=O)([O-])[O-])[C@@H](O)C(=O)NCCC(=O)NCCS.[H]O[H]
Status: approved, chemically balanced.
Cross-references: KEGG R06625; MetaCyc RXN-16276

Enzymes curated in Swiss-Prot (3 proteins, 3 organisms):
- Amycolatopsis balhimycina: dpgA, 3,5-dihydroxyphenylacetyl-CoA synthase (Q939X3; experimental; PMID:11495926, PMID:14744141)
- Amycolatopsis orientalis (Nocardia orientalis): dpgA, 3,5-dihydroxyphenylacetyl-CoA synthase (G4V4T4; experimental; PMID:11752437)
- Streptomyces toyocaensis: 3,5-dihydroxyphenylacetyl-CoA synthase (Q8KLK5; experimental; PMID:22492619)

Literature: PMID:11752437, PMID:14744141, PMID:22492619, PMID:11495926
